Methylglyoxal degradation in Cicer arietinum (Chickpea) (Garbanzo)

Class: Secondary metabolite metabolism

Sub-pathway: (R)-lactate from methylglyoxal
Step 1 of 2: Lactoylglutathione lyase, UniProt O49818, EC 4.4.1.5
  (R)-S-lactoylglutathione = methylglyoxal + glutathione [RHEA:19069]
  Cofactors: Zn(2+)
